MNXR188351: Maltotriose exchange

Reaction: alpha-maltotriose (MNXM1104527) [side 1] = alpha-maltotriose (MNXM1104527) [side 2]
Mass and charge balanced. Transport between compartments.
Compounds:
- alpha-maltotriose (MNXM1104527; chebi:27931), C18H32O16, charge 0, SMILES OC[C@H]1O[C@H](O[C@H]2[C@H](O)[C@@H](O)[C@@H](O[C@H]3[C@H](O)[C@@H](O)[C@@H](O)O[C@@H]3CO)O[C@@H]2CO)[C@H](O)[C@@H](O)[C@@H]1O

The same reaction in each source database:
- BiGG EX_malttr_e (Maltotriose exchange): Maltotriose C18H32O16 [model boundary] = Maltotriose C18H32O16 [extracellular]
- BiGG HMR_8590 (HMR 8590): Maltotriose C18H32O16 [lysosome] = Maltotriose C18H32O16 [cytosol]
- BiGG MALTTRtexi (Maltotriose transport via diffusion (extracellular to periplasm) irreversible): Maltotriose C18H32O16 [periplasm] = Maltotriose C18H32O16 [extracellular]
- SABIO-RK 11212: Maltotriose [inside] <=> Maltotriose [outside]
- ModelSEED rxn08876 (Maltotriose transport via diffusion (extracellular to periplasm) irreversible; MALTTRtexi; Maltotriose transport via diffusion irreversible): Amylotriose [inside] = Amylotriose [outside]
- ModelSEED rxn28588 (RXN0-1683.ce.maizeexp.MALTOTRIOSE_MALTOTRIOSE; Maltotriose transport via diffusion irreversible): Amylotriose [outside] = Amylotriose [inside]
- ModelSEED rxn33303 (Maltotriose transport via diffusion irreversible; TR_met960_c_p): Amylotriose [inside] = Amylotriose [outside]
- ModelSEED rxn33307 (Maltotriose transport via diffusion irreversible; TR_met960_c_v): Amylotriose [inside] = Amylotriose [outside]
- VMH HMR_8590: maltotriose [cytosol] => maltotriose [lysosome]
- VMH MALTTRtex: maltotriose [extracellular] => maltotriose [periplasm]
